Category: ligand
Organism: Homo sapiens
Source: Cellinker, role

Members (1224):
- 2, ACE2, ACKR1, ACKR3, ACP4, ACVR2B, ACVRL1, ADAM10, ADAM15, ADAM17, ADAM2, ADAM20, ADAM21, ADCYAP1, ADGRA3, ADIPOQ, ADM, ADM2, ADO, ADORA1, ADORA2A, ADRA1A, ADRA1B, ADRB2, AFDN, AGER, AGRN, AGRP, AGT, AGTR1, AHSG, ALB, ALCAM, AMELX, AMELY, AMH, ANGPT1, ANGPT2, ANGPT4, ANGPTL1, ANGPTL2, ANGPTL3, ANGPTL4, ANGPTL7, ANOS1, ANXA1, ANXA2, APC, APELA, APLP1
- APOA1, APOB, APOD, APOE, APOO, APP, AR, AREG, ARRB2, ARTN, ASIP, ATP1B1, AVP, AXL, B2M, BDNF, BGN, BICD1, BMP10, BMP15, BMP2, BMP3, BMP4, BMP5, BMP6, BMP7, BMP8A, BMP8B, BMPR1A, BMPR1B, BOC, BPI, BSG, BST2, BTC, BTK, BTLA, BTN1A1, BTN2A1, BTN3A1, BTN3A2, BTN3A3, BTNL8, BTNL9, C1QA, C1QTNF1, C1QTNF5, C3, C4A, C4B
- C4BPA, C5, CA12, CA2, CADM1, CADM2, CADM3, CADM4, CALCA, CALCB, CALR, CAMP, CARD11, CASP8, CAV1, CCK, CCL1, CCL11, CCL13, CCL14, CCL15, CCL16, CCL17, CCL18, CCL19, CCL2, CCL20, CCL21, CCL22, CCL23, CCL24, CCL25, CCL26, CCL27, CCL28, CCL3, CCL3L1, CCL4, CCL4L1, CCL5, CCL7, CCL8, CCN1, CCN2, CCN3, CCR1, CCR2, CCR4, CD14, CD160
- CD177, CD19, CD1B, CD1D, CD2, CD200, CD209, CD22, CD226, CD24, CD244, CD274, CD28, CD300A, CD300C, CD300LB, CD300LF, CD320, CD33, CD34, CD3D, CD4, CD40LG, CD44, CD46, CD47, CD48, CD5, CD52, CD53, CD55, CD58, CD59, CD5L, CD6, CD63, CD69, CD7, CD70, CD72, CD74, CD79A, CD79B, CD80, CD81, CD82, CD86, CD8A, CD9, CD96
- CD99, CDC37, CDCP1, CDH1, CDH13, CDH2, CDH6, CDH9, CDHR2, CEACAM1, CEACAM20, CEACAM21, CEACAM3, CEACAM4, CEACAM5, CEACAM6, CEACAM7, CEACAM8, CEL, CFH, CGA, CHAD, CHL1, CISH, CLCF1, CLDN1, CLDN14, CLDN16, CLDN19, CLDN2, CLDN4, CLMP, CLU, CNGA2, CNGA4, CNGB1, CNMD, CNTF, CNTFR, CNTN1, CNTN2, CNTN3, CNTN4, CNTN5, CNTN6, COL10A1, COL14A1, COL18A1, COL1A1, COL1A2
- COL2A1, COL3A1, COL4A1, COL4A2, COL4A3, COL4A4, COL4A5, COL4A6, COL5A1, COL5A2, COL5A3, COL8A1, COL8A2, COL9A1, COL9A2, COL9A3, COLQ, COMP, CORIN, CORT, CPAMD8, CPNE3, CR2, CRH, CRIPTO, CRKL, CRLF1, CRP, CRTAM, CSF1, CSF1R, CSF2, CSF2RB, CSF3, CSF3R, CSH1, CSPG4, CTF1, CTHRC1, CTLA4, CTNNB1, CTTN, CUBN, CX3CL1, CXADR, CXCL1, CXCL10, CXCL11, CXCL12, CXCL13
- CXCL16, CXCL2, CXCL3, CXCL5, CXCL6, CXCL8, CXCL9, CXCR4, DAG1, DBP, DCC, DCLK3, DCN, DDR1, DDR2, DEFB106B, DHH, DKK1, DKK2, DKK4, DLK1, DLK2, DLL1, DLL3, DLL4, DNAJA3, DRAXIN, DRD2, DSC1, DSC2, DSC3, DSCAM, DSCAML1, DSG1, DSG2, DYM, EBI3, EDA, EDA2R, EDIL3, EDN1, EDN2, EDN3, EDNRA, EDNRB, EFEMP1, EFEMP2, EFNA1, EFNA2, EFNA3
- EFNA4, EFNA5, EFNB1, EFNB2, EFNB3, EGF, EGFR, ENG, ENHO, ENTPD1, EPCAM, EPGN, EPHA1, EPHA2, EPHA3, EPHA4, EPHA5, EPHA7, EPHB6, EPN1, EPO, ERBB2, ERBB4, EREG, ESAM, ESR1, ETV5, F11, F11R, F12, F13A1, F2, F2RL1, F3, F8, F9, FADD, FAP, FASLG, FAT4, FBLN1, FBLN2, FBN1, FCAMR, FCAR, FCER1A, FCER2, FCGR1A, FCGR2A, FCGR3B
- FCGRT, FCRL1, FCRL4, FGA, FGB, FGF1, FGF10, FGF13, FGF16, FGF17, FGF18, FGF19, FGF2, FGF20, FGF21, FGF22, FGF23, FGF3, FGF4, FGF5, FGF6, FGF7, FGF8, FGF9, FGFR1, FGFR2, FGFR3, FGFR4, FGFRL1, FGG, FGL1, FLNA, FLRT1, FLRT2, FLRT3, FLT1, FLT3LG, FLT4, FN1, FRS3, FRZB, FSHB, FSTL5, FYN, FZD7, GABRB2, GAL, GALP, GAS6, GAST
- GCG, GDF1, GDF10, GDF11, GDF2, GDF3, GDF5, GDF6, GDF7, GDF9, GDNF, GFAP, GFRA1, GGT1, GGT2P, GH1, GH2, GHR, GHRH, GHRL, GIP, GLG1, GNA13, GNA15, GNAI1, GNAI2, GNAI3, GNAS, GNB1, GNB3, GNRH1, GNRH2, GP1BA, GP1BB, GP5, GP6, GP9, GPC1, GPC3, GPC4, GPC6, GPHA2, GPI, GPR26, GPR37, GRB7, GRK2, GRK5, GRM1, GRN
- GRP, GUCA2A, GUCA2B, GUCY2D, HAPLN1, HAS1, HAS2, HAVCR1, HBEGF, HCRT, HDC, HGF, HHLA2, HLA-A, HLA-B, HLA-C, HLA-DRA, HLA-DRB1, HLA-E, HLA-F, HLA-G, HMGB1, HP, HSP90AA1, HSP90AB1, HSPG2, HTR1B, HTR1D, HTR4, HTR6, HYCC2, IAPP, ICAM1, ICAM2, ICAM3, ICAM4, ICAM5, ICOSLG, IFITM1, IFNA10, IFNA13, IFNA14, IFNA16, IFNA17, IFNA2, IFNA21, IFNA4, IFNA5, IFNA6, IFNA7
- IFNA8, IFNAR1, IFNAR2, IFNB1, IFNE, IFNG, IFNGR1, IFNGR2, IFNK, IFNL1, IFNL2, IFNL3, IFNW1, IGDCC3, IGDCC4, IGF1, IGF1R, IGF2, IGF2R, IGFBP4, IGFBP7, IGFBPL1, IGFL3, IGKV1-16, IGSF1, IGSF10, IGSF11, IGSF21, IGSF3, IHH, IL10, IL10RB, IL11, IL11RA, IL12A, IL12B, IL13, IL15, IL16, IL17A, IL17B, IL17C, IL17F, IL17RA, IL17RC, IL18, IL18BP, IL18R1, IL19, IL1A
- IL1B, IL1F10, IL1R2, IL1RAP, IL1RAPL1, IL1RAPL2, IL1RN, IL2, IL20, IL20RA, IL21, IL22, IL23A, IL23R, IL24, IL25, IL26, IL27, IL2RA, IL2RB, IL2RG, IL3, IL31, IL33, IL34, IL37, IL4, IL4R, IL5, IL6, IL6R, IL6ST, IL7, IL7R, IL9, ILDR2, IMPG2, INHA, INHBA, INHBC, INHBE, INS, INSL3, INSL5, INSR, IRS4, ITGA1, ITGA2, ITGA2B, ITGA3
- ITGA4, ITGA5, ITGA6, ITGA7, ITGA9, ITGAV, ITGB1, ITGB3, ITGB3BP, ITGB4, ITGB5, ITIH2, ITM2B, JAG1, JAG2, JAK1, JAK2, JAM2, JAM3, JAML, KCNA1, KCNA2, KCNAB1, KDR, KIAA0319L, KIR2DL4, KIR2DL5A, KIR2DS3, KIR2DS4, KIR2DS5, KIR3DL1, KIR3DL2, KIR3DL3, KIRREL1, KISS1, KIT, KITLG, KLK3, KLRB1, KLRF1, KLRF2, KLRK1, KNG1, KREMEN1, KREMEN2, KRTAP4-12, L1CAM, LACRT, LAIR2, LAMA1
- LAMA2, LAMA3, LAMA4, LAMA5, LAMB1, LAMC2, LAYN, LCK, LCN1, LCN2, LDLR, LEAP2, LEFTY2, LEP, LEPR, LGALS1, LGALS3, LGALS3BP, LGALS9, LHB, LIF, LIFR, LILRA1, LILRA3, LILRA5, LILRA6, LILRB1, LILRB2, LILRB3, LILRB4, LIN7B, LIN7C, LINGO4, LIPC, LIPH, LNX1, LPA, LPL, LRFN3, LRIT1, LRIT2, LRP1, LRP1B, LRPAP1, LRRC4, LRRC4B, LRRC4C, LRRN1, LRRN2, LRRTM2
- LSAMP, LTA, LTB, LTBP1, LTBP3, LTF, LVRN, LY6G6F, LYN, MADCAM1, MAG, MAGI1, MATN1, MBL2, MCAM, MDK, MEPE, MERTK, MET, MFAP2, MFAP3L, MFAP5, MFGE8, MIA, MICA, MICB, MIF, MLN, MMP1, MMP12, MMP13, MMP14, MMP15, MMP16, MMP2, MMP7, MMP9, MOG, MPDZ, MPIG6B, MPZ, MPZL1, MPZL3, MS4A1, MST1, MSTN, MT-RNR2, MTNR1A, MUC2, MUSK
- MXRA5, MXRA8, MYO1D, MYOC, NAALADL1, NAMPT, NCAM1, NCAM2, NCOR1, NCR1, NCR3, NCR3LG1, NCSTN, NDP, NECTIN1, NECTIN2, NECTIN3, NECTIN4, NEGR1, NEO1, NETO2, NFASC, NGF, NGFR, NID1, NID2, NLGN1, NLGN2, NLGN3, NLGN4X, NMB, NMS, NMU, NODAL, NOTCH4, NPFF, NPNT, NPPA, NPPB, NPPC, NPS, NPTN, NPVF, NPY, NR0B2, NRCAM, NRG1, NRG2, NRG3, NRG4
- NRP1, NRP2, NRTN, NRXN1, NRXN2, NRXN3, NT5E, NTF3, NTF4, NTM, NTN1, NTN3, NTN4, NTNG1, NTNG2, NTRK1, NTRK3, NTS, NXPH1, NXPH2, NXPH3, OBP2A, OCLN, OLFM2, OMG, OPCML, OPRL1, OPRM1, ORM1, OSM, OSMR, OSTN, OXT, PA2G4, PAM, PAPLN, PARD3, PATJ, PCDHAC1, PCDHB3, PCDHGB6, PCSK9, PDAP1, PDCD1, PDCD1LG2, PDGFA, PDGFB, PDGFC, PDGFD, PDGFRA
- PDGFRB, PDX1, PDYN, PECAM1, PENK, PEPD, PF4, PGF, PI16, PIGR, PIK3CA, PIK3R1, PILRA, PILRB, PIP, PLA2G10, PLA2G2A, PLAT, PLAU, PLG, PLGRKT, PLTP, PLXNA1, PLXNB1, PLXNB3, PMCH, PNOC, PODXL2, POMC, PON2, POSTN, PPBP, PPP2R2B, PPY, PRL, PRLH, PRLR, PRND, PRNP, PROC, PROCR, PROK1, PROK2, PROS1, PRRG4, PRTG, PSAP, PSEN1, PSG4, PSG5
- PSG6, PSG7, PSG9, PSPN, PTAFR, PTCH1, PTGFRN, PTGIR, PTH, PTH2, PTHLH, PTK2, PTK7, PTMA, PTN, PTPN6, PTPRC, PTPRD, PTPRF, PTPRG, PTPRM, PTPRO, PTPRS, PTPRT, PTPRZ1, PVR, PYY, QRFP, RARRES1, RARRES2, RBP4, RECK, RELN, REN, RET, RETN, RGMA, RGMB, RGS19, RIMS2, RLN1, RLN2, RLN3, RNASE2, ROBO3, ROR2, RPH3A, RSPO1, RSPO2, RSPO3
- RSPO4, RTN4, RTN4R, S100A10, S100A4, S100A8, S100A9, S1PR1, S1PR3, SAA1, SCEL, SCGB1A1, SCGB3A1, SCGB3A2, SCN2B, SCT, SCUBE2, SDC4, SDK2, SELE, SELL, SELPLG, SEMA3A, SEMA3B, SEMA3C, SEMA3D, SEMA3E, SEMA3F, SEMA3G, SEMA4A, SEMA4B, SEMA4C, SEMA4D, SEMA4F, SEMA4G, SEMA5A, SEMA5B, SEMA6A, SEMA6B, SEMA6C, SEMA6D, SEMA7A, SERPINA1, SERPINA7, SERPINC1, SERPINE1, SERPINE2, SERPING1, SFRP1, SFRP2
- SFRP5, SFTPA1, SFTPA2, SFTPD, SH2B3, SHANK2, SHBG, SHH, SIGLEC1, SIGLEC14, SIGLEC15, SIGLEC5, SIGLEC6, SIGLEC7, SIGLEC8, SIGLEC9, SIRPA, SLAMF6, SLAMF7, SLC6A8, SLC7A5, SLIT1, SLIT2, SLIT3, SLITRK1, SLURP1, SLURP2, SMAP1, SNX14, SOCS2, SORBS1, SORL1, SOST, SPARC, SPINK1, SPINT1, SPN, SPP1, SRC, SRGN, SST, ST14, ST6GAL1, STAB1, STUB1, SYK, SYT1, SYTL3, TAC1, TAC3
- TAC4, TARM1, TCTN1, TCTN3, TEK, TF, TFPI, TGFA, TGFB1, TGFB2, TGFB3, TGFBR1, TGFBR2, TGM2, TGOLN2, THBS1, THBS2, THBS3, THBS4, THPO, THY1, TIE1, TIGIT, TIMP1, TIMP2, TIMP3, TJP1, TJP2, TJP3, TLR2, TLR6, TMIGD2, TNC, TNF, TNFRSF10C, TNFRSF11A, TNFRSF11B, TNFRSF12A, TNFRSF13C, TNFRSF14, TNFRSF17, TNFRSF6B, TNFRSF8, TNFSF10, TNFSF11, TNFSF12, TNFSF13, TNFSF13B, TNFSF14, TNFSF15
- TNFSF18, TNFSF4, TNFSF8, TNFSF9, TPO, TPSAB1, TPSG1, TREM1, TREM2, TREML2, TREML4, TRH, TRIP6, TRPV5, TSHB, TSHR, TSLP, TSPAN1, TSPAN3, TSPAN33, TSPAN5, TXLNA, TYK2, TYRO3, TYROBP, UCN, UCN2, UCN3, ULBP1, ULBP2, ULBP3, UNC5C, UTS2, UTS2B, VASP, VCAM1, VCAN, VEGFA, VEGFB, VEGFC, VEGFD, VIP, VSIG4, VSIR, VSTM2L, VTCN1, VTN, VWF, WFIKKN2, WNT1
- WNT10A, WNT10B, WNT11, WNT16, WNT2, WNT2B, WNT3, WNT3A, WNT4, WNT5A, WNT5B, WNT6, WNT7A, WNT7B, WNT8A, WNT8B, WNT9A, WNT9B, XCL1, XCL2, ZG16B, ZP3, ZPBP2, ZYX